MNXR183013: reaction in the MetaNetX namespace

Reaction: UDP (MNXM1102128) + (Gal)2(GalNAc)1(GlcA)2(Xyl)1(Ser)1 (MNXM174002) = UDP-alpha-D-glucuronate (MNXM1104890) + (Gal)2(GalNAc)1(GlcA)1(Xyl)1(Ser)1 (MNXM174001)
Not balanced or not checked.

The same reaction in each source database:
- ModelSEED rxn39540: UDPglucuronate + (Gal)2(GalNAc)1(GlcA)1(Xyl)1(Ser)1 = UDP + (Gal)2(GalNAc)1(GlcA)2(Xyl)1(Ser)1
